One subsystem of OptFlux repository model Arabidopsis_core_model, a genome-scale metabolic model of Arabidopsis thaliana: 1 reaction and 5 genes.

1. CTP synthase, EC 6.3.4.2
   Adenosine triphosphate + H2O, water + Uridine triphosphate + Glutamine -> Adenosine diphosphate + 2 H+, proton + Orthophosphate + Glutamate + Cytidine triphosphate  (cytosol)
   Genes: emb2742 or AT4G02120 or AT4G20320 or AT2G34890 or AT1G30820

Subsystem: CTP synthesis